Curated chemical-gene interactions, Comparative Toxicogenomics Database
Organism: Homo sapiens

The compound results in decreased expression of protein:
- IFNG, TNF (PMID 10883730)

Interactions in context:
- the compound inhibits the reaction [CGB3 protein results in increased abundance of Testosterone] (PMID 19368227)
- the compound promotes the reaction [CGB3 protein results in increased abundance of Estradiol] (PMID 19368227)

Effects on cell and tissue processes:
- the compound results in decreased developmental growth, in Musculoskeletal System (PMID 31708466)
- the compound inhibits the reaction [Estradiol results in increased positive regulation of intracellular estrogen receptor signaling pathway] (PMID 19368227)
- the compound affects regulation of cellular metabolic process, in Hep G2 Cells (PMID 28965233)

Compound: mecoprop (MeSH C008340)
